Granular corneal dystrophies
KEGG disease H00955
Category: Nervous system disease

Granular corneal dystrophy (GCD), inherited in an autosomal dominant fashion, is one of the most common corneal dystrophies characterized by the deposition of gray-white crumb like opacities in the anterior stroma that slowly increase in number and progress into deeper parts of the cornea. The disease is typically asymptomatic, but can present with pain from recurrent erosions and decreased vision. Opacities in granular dystrophy are composed of eosinophilic hyaline deposits. Differences in the clinical appearance of the discrete corneal opacities permit to divide into types of GCD; Type I classic form of GCD, type II Avellino or granular-lattice type, and type III Reis-Bucklers type. GCD has been linked to several mutations in TGFBI gene.

## Genes
- TGFBI (transforming growth factor beta induced)

## Classification
- Human diseases in ICD-11 classification > 09 Diseases of the visual system > Disorders of the eyeball anterior segment > Disorders of the cornea > 9A70  Hereditary corneal dystrophies

## Comment
- In regard to Granular corneal dystrophy (GCD) type III, see also [DS:H00951].

## Cross-references
- ICD-11: 9A70.Y
- MeSH: C537304 C535474 C535476
- OMIM: 121900 607541 608470

## References
- Klintworth GK. Corneal dystrophies. Orphanet J Rare Dis 4:7 (2009) doi:10.1186/1750-1172-4-7
- Poulaki V and Colby K. Genetics of anterior and stromal corneal dystrophies. Semin Ophthalmol 23:9-17 (2008) doi:10.1080/08820530701745173
- Pieramici SF and Afshari NA. Genetics of corneal dystrophies: the evolving landscape. Curr Opin Ophthalmol 17:361-6 (2006) doi:10.1097/01.icu.0000233955.94347.84
